Pathway figure: Signal transduction pathways in N
Paper: Signal Transduction Cascades Regulating Fungal  Development and Virulence. Klaus B. Lengeler, et al. Microbiol Mol Biol Rev. 2000 Dec;64(4):746-785. PMC99013, F21

Caption: Model for signal transduction pathways in N. crassa. A cAMP signaling pathway consisting of G protein α subunits (GNA1 and GNA2), adenylyl cyclase (CR1), and a PKA regulatory subunit (MCB) is involved in conidiation, morphogenesis, mating, and stress tolerance. Ras-, MAP kinase (MAPK)-, and PKA-related kinase-mediated signaling pathways also regulate conidiation. How signaling is coordinated between these pathways remains to be elucidated.
